Automatic matches of the figure's words to Homo sapiens gene names (unchecked): RHOB, FLNA, SMAD3, SNRNP200, MYC, NACA, POLE, TP53

Caption: The alteration of gene networks is caused by the ionizing radiation. The gene networking of the Ingenuity Pathway Analysis (IPA) showed the gene networks in response to the ionizing radiation in (A) female reproductive cells and (B) male reproductive cells. Red color represented upregulated genes and green color represented downregulated genes. The purple arrow showed the direct transcriptional regulation.
Paper: Low-Dose Radiation Can Cause Epigenetic Alterations Associated With Impairments in Both Male and Female Reproductive Cells. Chi Tim Leung, et al. Front Genet. 2021;12:710143. PMC8365519, F5
Pathway figure: Low-Dose Radiation Can Cause Epigenetic Alterations Associated With Impairments in Both Male and Female Reproductive Cells
